carboxyaminopropylagmatine dehydrogenase
Rhea reaction RHEA:78811

Enzyme classification: EC 1.5.1.55, carboxyaminopropylagmatine dehydrogenase
Equation: N(1)-[(S)-3-amino-3-carboxypropyl]agmatine + NADP(+) + H2O = L-aspartate 4-semialdehyde + agmatine + NADPH + H(+)
Left side:
- N(1)-[(S)-3-amino-3-carboxypropyl]agmatine [N1-[(S)-3-amino-3-carboxypropyl]agmatine(2+)]: CHEBI:229577; formula C9H23N5O2, charge 2; SMILES NC(=[NH2+])NCCCC[NH2+]CC[C@H]([NH3+])C(=O)[O-]
- NADP(+) [NADP(3−)]: CHEBI:58349; formula C21H25N7O17P3, charge -3; SMILES NC(=O)c1ccc[n+]([C@@H]2O[C@H](COP(=O)([O-])OP(=O)([O-])OC[C@H]3O[C@@H](n4cnc5c(N)ncnc54)[C@H](OP(=O)([O-])[O-])[C@@H]3O)[C@@H](O)[C@H]2O)c1
- H2O [water]: CHEBI:15377; formula H2O, charge 0; SMILES O
Right side:
- L-aspartate 4-semialdehyde [L-aspartic acid 4-semialdehyde zwitterion]: CHEBI:537519; formula C4H7NO3, charge 0; SMILES [NH3+][C@@H](CC=O)C(=O)[O-]
- agmatine [agmatinium(2+)]: CHEBI:58145; formula C5H16N4, charge 2; SMILES NC(=[NH2+])NCCCC[NH3+]
- NADPH [NADPH(4−)]: CHEBI:57783; formula C21H26N7O17P3, charge -4; SMILES NC(=O)C1=CN([C@@H]2O[C@H](COP(=O)([O-])OP(=O)([O-])OC[C@H]3O[C@@H](n4cnc5c(N)ncnc54)[C@H](OP(=O)([O-])[O-])[C@@H]3O)[C@@H](O)[C@H]2O)C=CC1
- H(+) [hydron]: CHEBI:15378; formula H, charge 1; SMILES [H+]
Reaction SMILES (left to right): NC(=[NH2+])NCCCC[NH2+]CC[C@H]([NH3+])C(=O)[O-].NC(=O)C1=CC=C[N+]([C@@H]2O[C@H](COP(=O)([O-])OP(=O)([O-])OC[C@H]3O[C@@H](N4C=NC5=C4N=CN=C5N)[C@H](OP(=O)([O-])[O-])[C@@H]3O)[C@@H](O)[C@H]2O)=C1.[H]O[H]>>[H]C(=O)C[C@H]([NH3+])C(=O)[O-].NC(=[NH2+])NCCCC[NH3+].NC(=O)C1=CN([C@@H]2O[C@H](COP(=O)([O-])OP(=O)([O-])OC[C@H]3O[C@@H](N4C=NC5=C4N=CN=C5N)[C@H](OP(=O)([O-])[O-])[C@@H]3O)[C@@H](O)[C@H]2O)C=CC1.[H+]
Status: approved, chemically balanced.
Cross-references: MetaCyc RXN2PN3-74

Enzymes curated in Swiss-Prot (1 proteins, 1 organisms):
- Synechocystis sp. (strain ATCC 27184 / PCC 6803 / Kazusa): slr0049, Carboxyaminopropylagmatine dehydrogenase (Q55131; physiological direction right-to-left; experimental; PMID:37878710)

Literature: PMID:37878710
